P300\u2013Clock\u2013Bmal1 complex
Mus musculus, CORUM

Functions: CLOCK-BMAL transcription complex
Cell line: liver
Purification: coimmunoprecipitation
Reference: PMID 12483227

Subunits (3):
- Bmal1 (basic helix-loop-helix ARNT like 1): Aryl hydrocarbon receptor nuclear translocator-like protein 1
- Clock (clock circadian regulator): Circadian locomoter output cycles protein kaput
- Ep300 (E1A binding protein p300): Histone acetyltransferase p300
